Reaction: Cyanide + 4-Biphenylcarboxaldehyde <-> (2S)-Hydroxy-(4-biphenyl)acetonitrile (SABIO-RK)

Baliospermum montanum: (S)-hydroxynitrile lyase (EC 4.1.2.47).
  4-Biphenylcarboxaldehyde + Cyanide => (2S)-Hydroxy-(4-biphenyl)acetonitrile; rate law Michaelis-Menten; recombinant; pH 4, 25 °C; Km(4-Biphenylcarboxaldehyde) 0.0154 M, kcat/Km(4-Biphenylcarboxaldehyde) 600 M^-1 s^-1, Vmax 0.00031 mol s^-1 g^-1, kcat 9.14 s^-1